D-Mannose1-phosphate (cpd00485) in ModelSEED biochemistry

formula C6H11O9P, charge -2, mass 259.0; SMILES O=P([O-])([O-])O[C@H]1O[C@H](CO)[C@@H](O)[C@H](O)[C@@H]1O; InChIKey HXXFSFRBOHSIMQ-RWOPYEJCSA-L

Synonyms: 1-O-phosphonato-alpha-D-mannopyranose; D-Mannose 1-phosphate; D-mannose-1-phosphate; alpha-D-Mannose 1-phosphate; alpha-D-mannopyranose 1-phosphate; alpha-D-mannose 1-phosphate; mannose-1-P; mannose-1-phosphate

KEGG C00636; MetaCyc MANNOSE-1P; ChEBI 58409; BiGG man1p

Formed in:
- H2O + GDP-mannose => 2 H+ + GMP + D-Mannose1-phosphate (rxn00639, EC 3.6.1.-, 3.6.1.21)
- D-mannose-6-phosphate <=> D-Mannose1-phosphate (rxn01329, EC 5.4.2.8)
- H2O + ADP-mannose => AMP + 2 H+ + D-Mannose1-phosphate (rxn01936, EC 3.6.1.21)
- H+ [outside] + D-Mannose1-phosphate [outside] <=> H+ [inside] + D-Mannose1-phosphate [inside] (rxn05609)
- Phosphate + 4-O-beta-D-Mannopyranosyl-D-glucopyranose <=> D-Glucose + D-Mannose1-phosphate (rxn16786, EC 2.4.1.281)
- Phosphate + 4-O-beta-D-Mannopyranosyl-D-glucopyranose <=> beta-D-Glucose + D-Mannose1-phosphate (rxn16787, EC 2.4.1.281)
- Phosphate + 4-O-beta-D-Mannopyranosyl-D-glucopyranose <=> D-Mannose1-phosphate + alpha-D-Glucose (rxn16788, EC 2.4.1.281)
- Phosphate + 4-O-beta-D-Mannopyranosyl-D-glucopyranose <=> D-Mannose1-phosphate + D-Glucose (rxn23285, EC 2.4.1.281)
- Phosphate => D-Mannose1-phosphate (rxn40911, EC 2.4.1.319, 2.4.1.340)
- Phosphate + CPD-18909 <=> D-Mannose + D-Mannose1-phosphate (rxn43231, EC 2.4.1.339)
- Phosphate + Man1GlcNAc2 <=> D-Mannose1-phosphate + Chitobiose (rxn45960)
- Phosphate + 4-O-beta-D-mannopyranosyl-N-acetyl-D-glucosamine <=> N-Acetyl-D-glucosamine + D-Mannose1-phosphate (rxn46890, EC 2.4.1.320)
- Phosphate + [(1->4)-beta-D-mannosyl](n) <=> D-Mannose1-phosphate + [(1->4)-beta-D-mannosyl](n-1) (rxn52152)
- Phosphate + [(1->2)-beta-D-mannosyl](n) <=> D-Mannose1-phosphate + [(1->2)-beta-D-mannosyl](n-1) (rxn52804)
- Phosphate + Short-Mannan <=> D-Mannose1-phosphate + Short-Mannan (rxn60855)
- Phosphate + CPD-18911 <=> D-Mannose1-phosphate + CPD-18911 (rxn60856)
Consumed in:
- GDP + H+ + D-Mannose1-phosphate <=> Phosphate + GDP-mannose (rxn00640, EC 2.7.7.22)
- GTP + H+ + D-Mannose1-phosphate <=> PPi + GDP-mannose (rxn00641, EC 2.7.7.13)
- D-Mannose1-phosphate + GDP-L-galactose <=> GDP-mannose + alpha-L-galactose-1-phosphate (rxn26759)
- D-Mannose1-phosphate + GDP-L-galactose <=> GDP-mannose + L-Galactose 1-phosphate (rxn32839)
- H2O + D-Mannose1-phosphate <=> Phosphate + MANNOSE (rxn46937)
- GDP-glucose + D-Mannose1-phosphate <=> GDP-mannose + Glucose-1-phosphate (rxn56003)